Pathway figure: Fluorinative Skeletal Rearrangement of Lumisantonin: An Unanticipated Dual Role of Selectfluor
Paper: The Fluorinative Skeletal Rearrangement of Lumisantonin: An Unanticipated Dual Role of Selectfluor. Ferdinand Woge, et al. J Org Chem. 2025 Jul 04;90(26). PMC13211770, S1

Caption: Examples of established santonin rearrangement pathways and products of the fluorinative skeletal rearrangement of lumisantonin (1) characterized and studied herein
